CTP biosynthesis via salvage pathway in Alkaliphilus metalliredigens (strain QYMF)

Class: Pyrimidine metabolism

Sub-pathway: CTP from cytidine
Step 1 of 3: Uridine kinase, gene udk (Amet_2472), UniProt A6TR08, EC 2.7.1.48
  uridine + ATP = UMP + ADP + H(+) [RHEA:16825]
  cytidine + ATP = CMP + ADP + H(+) [RHEA:24674]
  Location: Cytoplasm
  Evidence for the pathway: by sequence model
